Relations of Homo sapiens TCL6 in Comparative Toxicogenomics Database, through Pathway Commons
Gene-to-gene relations here were derived automatically, often by joining two papers through a shared chemical. They need not mean that one gene acts on the other.

TCL6 is affected by Aflatoxin B2 alpha [PMID 30157460]; Arsenic [PMID 25304211]; CGP 52608 [PMID 28238834]; acrylamide [PMID 32763439]; aflatoxin B1 [PMID 27153756, 32234424]; benzo[a]pyrene [PMID 27901495, 32234424].
TCL6 is in a complex with RORA.